Peptidoglycan Biosynthesis 2 (SEED subsystem)

A scenario is the conversion of a defined substrate into a defined product. Each reaction list is pooled over the scenarios named above it and their alternative paths, so a single conversion may use only some of its reactions.

Scenarios: UDP N acetylglucosamine to UDP N acetylmuramate; UDP N acetylmuramate to UDP N acetylmuramoyl plus more
  L-Glutamate <=> D-Glutamate (EC 5.1.1.3)
  ATP + D-Glutamate + UDP-N-acetylmuramoyl-L-alanine <=> ADP + Phosphate + H+ + UDP-N-acetylmuramoyl-L-alanyl-D-glutamate (EC 6.3.2.9)
  ATP + meso-2,6-Diaminopimelate + UDP-N-acetylmuramoyl-L-alanyl-D-glutamate <=> ADP + Phosphate + H+ + UDP-N-acetylmuramoyl-L-alanyl-D-gamma-glutamyl-meso-2-6-diaminopimelate (EC 6.3.2.13)
  ATP + Ala-Ala + UDP-N-acetylmuramoyl-L-alanyl-D-gamma-glutamyl-meso-2-6-diaminopimelate <=> ADP + Phosphate + H+ + UDP-N-acetylmuramoyl-L-alanyl-D-glutamyl-6-carboxy-L-lysyl-D-alanyl- D-alanine (EC 6.3.2.10, 6.3.2.15)
  Undecaprenylphosphate + UDP-N-acetylmuramoyl-L-alanyl-D-glutamyl-6-carboxy-L-lysyl-D-alanyl- D-alanine <=> UMP + Undecaprenyl-diphospho-N-acetylmuramoyl-L-alanyl-D-glutamyl-meso-2-6-diaminopimeloyl-D-alanyl-D-alanine (EC 2.7.8.13)
  UDP-N-acetylglucosamine + Undecaprenyl-diphospho-N-acetylmuramoyl-L-alanyl-D-glutamyl-meso-2-6-diaminopimeloyl-D-alanyl-D-alanine <=> UDP + H+ + Undecaprenyl-diphospho-N-acetylmuramoyl--N-acetylglucosamine-L-ala-D-glu-meso-2-6-diaminopimeloyl-D-ala-D-ala (EC 2.4.1.227)
  UDP-N-acetylglucosamine + Phosphoenolpyruvate <=> Phosphate + UDP-N-acetylglucosamine enolpyruvate (EC 2.5.1.7)
  NADPH + H+ + UDP-N-acetylglucosamine enolpyruvate => NADP + UDP-MurNAc (EC 1.1.1.158, 1.3.1.98)
  ATP + L-Alanine + UDP-MurNAc <=> ADP + Phosphate + H+ + UDP-N-acetylmuramoyl-L-alanine (EC 6.3.2.8)
  ATP + 2 D-Alanine <=> ADP + Phosphate + H+ + Ala-Ala (EC 6.3.2.4)
  Undecaprenylphosphate + UDPMurAc(oyl-L-Ala-D-gamma-Glu-L-Lys-D-Ala-D-Ala) <=> UMP + MurAc(oyl-L-Ala-D-gamma-Glu-L-Lys-D-Ala-D-Ala)-diphospho- undecaprenol (EC 2.7.8.13)
  UDP-N-acetylglucosamine + MurAc(oyl-L-Ala-D-gamma-Glu-L-Lys-D-Ala-D-Ala)-diphospho- undecaprenol <=> UDP + H+ + Undecaprenyl-diphospho-N-acetylmuramoyl-(N-acetylglucosamine)-L-alanyl-gamma-D-glutamyl-L-lysyl-D-alanyl-D-alanine (EC 2.4.1.227)
  ATP + NH3 + Undecaprenyl-diphospho-N-acetylmuramoyl-(N-acetylglucosamine)-L-alanyl-gamma-D-glutamyl-L-lysyl-D-alanyl-D-alanine <=> ADP + Phosphate + H+ + Undecaprenyl-diphospho-N-acetylmuramoyl-(N-acetylglucosamine)-L-alanyl-D-isoglutaminyl-L-lysyl-D-alanyl-D-alanine (EC 6.3.5.-)
  Bactoprenyl diphosphate => Undecaprenyl-diphospho-N-acetylmuramoyl--N-acetylglucosamine-L-ala-D-glu-meso-2-6-diaminopimeloyl-D-ala-D-ala (EC 2.4.1.129)